An enzyme

Reaction:
* GTP = 3',5'-cyclic GMP + diphosphate

Reactions in KEGG:
* GTP <=> 3',5'-Cyclic GMP + Diphosphate (R00434)

Substrates:
* GTP

Products:
* 3',5'-cyclic GMP; diphosphate

Pathways:
* Purine metabolism (map00230)
* Metabolic pathways (map01100)

The enzyme described above: guanylate cyclase
EC 4.6.1.2
Class: Lyases > Phosphorus-oxygen lyases > Phosphorus-oxygen lyases (only sub-subclass identified to date)
Systematic name: GTP diphosphate-lyase (cyclizing; 3',5'-cyclic-GMP-forming)
Also called: guanylyl cyclase; guanyl cyclase; GTP diphosphate-lyase (cyclizing)

Comment:
* Also acts on ITP and dGTP.

Orthologs:
* guanylate cyclase soluble subunit beta (GUCY1B, K12319): human GUCY1B1
* guanylate cyclase soluble subunit alpha (GUCY1A, K12318): human GUCY1A2, GUCY1A1
* guanylate cyclase (GC1, K29022): Arabidopsis GC1
* heat-stable enterotoxin receptor (GUCY2C, K12320): human GUCY2C
* atrial natriuretic peptide receptor 2 (NPR2, ANPRB, K12324): human NPR2
* phytosulfokine receptor 1 (PSKR1, K27625): Arabidopsis PSKR1
* guanylate cyclase 2F (GUCY2F, K12322): human GUCY2F
* guanylate cyclase 2G (GUCY2G, K22600)
* atrial natriuretic peptide receptor 1 (NPR1, ANPRA, K12323): human NPR1
* guanylate cyclase 2D/E (GUCY2D_E, K12321): human GUCY2F, GUCY2D
* guanylate cyclase, other (K01769)
* leucine-rich repeat receptor-like protein kinase PEPR (PEPR, K28089): Arabidopsis PEPR2, PEPR1

History:
* EC 4.6.1.2 created 1972

References:
* Garbers DL et al. Enzymatic formation of inosine 3',5'-monophosphate and of 2'-deoxyguanosine 3',5'-monophosphate. Inosinate and deoxyguanylate cyclase activity. Biochim Biophys Acta 377:174-85 (1975) PMID:235291
* Hardman JG and Sutherland EW. Guanyl cyclase, an enzyme catalyzing the formation of guanosine 3',5'-monophosphate from guanosine trihosphate. J Biol Chem 244:6363-70 (1969) PMID:4982201
